Type: chemical
Organism: Homo sapiens

Targets:
[this chemical] down-regulates the activity of OPRD1 by chemical inhibition. PMID 9686407
[this chemical] down-regulates the activity of OPRK1 by chemical inhibition. PMID 9262330, PMID 9686407
[this chemical] down-regulates the activity of OPRM1 by chemical inhibition. PMID 9686407

Regulator: naloxone
Identifier: CHEBI:7459